IL12RB 1/2
Organism: Homo sapiens

Ligands in cell-cell communication lists:
interleukin 12A  (IL12): listed by Kirouac 2010
interleukin 12B (IL12): listed by Kirouac 2010